Pathway: phospholipid metabolism
Organism: Bartonella bacilliformis (strain ATCC 35685 / KC583 / Herrer 020/F12,63)

Class: Lipid metabolism

Member: Phosphate acyltransferase, gene plsX (BARBAKC583_0637), UniProt A1USI8, EC 2.3.1.274
  a fatty acyl-[ACP] + phosphate = an acyl phosphate + holo-[ACP] [RHEA:42292]
  Location: Cytoplasm
  Evidence for the pathway: by sequence model
Member: Glycerol-3-phosphate acyltransferase, gene plsY (BARBAKC583_0841), UniProt A1UT26, EC 2.3.1.275
  an acyl phosphate + sn-glycerol 3-phosphate = a 1-acyl-sn-glycero-3-phosphate + phosphate [RHEA:34075]
  Location: Cell inner membrane; Multi-pass membrane protein
  Evidence for the pathway: by sequence model
